# FruR - Micrococcineae

Organism: Micrococcineae
Source: RegPrecise 3
Regulator type: Transcription factor
Regulation mode: repressor
Genomes: Janibacter sp. HTCC2649 (6 genes); Clavibacter michiganensis subsp. michiganensis NCPPB 382 (5 genes)
Most common sites: CGATGACAACGTTGTCATGG, CCGTGACATCGTTGTCAGGA, GCATGACAACGTTGTCAACG, TCCTGACAACGATGTCACGG, CCATGACAACGTTGTCATCG, GGATGACAACGGTGTCACGA

Regulated gene orthologs, most conserved first:
- frcR (Probable fructose utilization transcriptional regulator, LacI-family): 2 of 2 genomes (JNB_11229, CMM_2841)
- frcB (Fructose ABC transporter, substrate-binding component FrcB): 2 of 2 genomes (JNB_11224, CMM_2842)
- frcC (Fructose ABC transporter, permease component FrcC): 2 of 2 genomes (JNB_11219, CMM_2843)
- frcA (Fructose ABC transporter, ATP-binding component FrcA): 2 of 2 genomes (JNB_11214, CMM_2844)
- sacC (Levanase (EC 3.2.1.65)): 1 of 2 genomes (JNB_11239)
- scrK (Fructokinase (EC 2.7.1.4)): 1 of 2 genomes (CMM_2840)

Biological process: Fructose utilization
Effector: Fructose
Regulator family: LacI
